OR8A1 (olfactory receptor, family 8, subfamily A, member 1)
Signalling relations curated in SPIKE. Organism: Homo sapiens.

Member of: Olfactory receptors-F8 (family)